Compound: n-7 Unsaturated acyl-[acyl-carrier protein]
KEGG compound C20794
Also called: omega-7 Fatty acyl-[acyl-carrier protein]

Properties
- Formula: C10H17OSR(C2H4)n

Reactions
- cis-Dec-3-enoyl-[acp] <=> n-7 Unsaturated acyl-[acyl-carrier protein] (R10714)

Pathways
- Fatty acid biosynthesis (map00061)

Comment
- Generic compound in reaction hierarchy
- Hexadecenoyl-[acyl-carrier protein] (n=3)

Cross-references
- PubChem: 254741261
